Carnitine metabolism in Escherichia coli O1:K1 / APEC

Class: Amine and polyamine metabolism

Member: Crotonobetainyl-CoA reductase, gene caiA (Ecok1_00350), UniProt A1A789, EC 1.3.8.13
  4-(trimethylamino)butanoyl-CoA + oxidized [electron-transfer flavoprotein] + H(+) = crotonobetainyl-CoA + reduced [electron-transfer flavoprotein] [RHEA:51584]
  Cofactors: FAD
  Location: Cytoplasm
  Evidence for the pathway: by sequence model
Member: L-carnitine CoA-transferase, gene caiB (Ecok1_00340), UniProt A1A788, EC 2.8.3.21
  crotonobetainyl-CoA + (R)-carnitine = crotonobetaine + (R)-carnitinyl-CoA [RHEA:28526]
  4-(trimethylamino)butanoyl-CoA + (R)-carnitine = (R)-carnitinyl-CoA + 4-(trimethylamino)butanoate [RHEA:28418]
  Location: Cytoplasm
  Evidence for the pathway: by sequence model
Member: Crotonobetaine/carnitine--CoA ligase, gene caiC (Ecok1_00330), UniProt A1A787, EC 6.2.1.48
  4-(trimethylamino)butanoate + ATP + CoA = 4-(trimethylamino)butanoyl-CoA + AMP + diphosphate [RHEA:55960]
  crotonobetaine + ATP + CoA = crotonobetainyl-CoA + AMP + diphosphate [RHEA:30079]
  (R)-carnitine + ATP + CoA = (R)-carnitinyl-CoA + AMP + diphosphate [RHEA:28514]
  Evidence for the pathway: by sequence model
Member: Carnitine operon protein CaiE, gene caiE (Ecok1_00310), UniProt A1A785
  Function: Overproduction of CaiE stimulates the activity of CaiB and CaiD.
  Evidence for the pathway: by sequence model
Member: L-carnitine/gamma-butyrobetaine antiporter, gene caiT (Ecok1_00360), UniProt A1A790
  4-(trimethylamino)butanoate(in) + (R)-carnitine(out) = 4-(trimethylamino)butanoate(out) + (R)-carnitine(in) [RHEA:29427]
  Location: Cell inner membrane; Multi-pass membrane protein
  Evidence for the pathway: by sequence model
Member: Protein FixB, gene fixB (Ecok1_00380), UniProt A1A792
  Function: Required for anaerobic carnitine reduction. May bring reductant to CaiA.
  Evidence for the pathway: by sequence model
